# 1-carboxyvinyl carboxyphosphonate phosphorylmutase
KEGG reaction R08868

## Equation
1-Carboxyvinyl carboxyphosphonate <=> Carboxyphosphonopyruvate

## Compounds
1-Carboxyvinyl carboxyphosphonate (C06367, C4H5O7P)
Carboxyphosphonopyruvate (C17946, C4H5O7P)

## Substrate-product pairs
1-Carboxyvinyl carboxyphosphonate / Carboxyphosphonopyruvate (RC02780)

## Enzymes
carboxyvinyl-carboxyphosphonate phosphorylmutase (EC 2.7.8.23)

## Orthologs
carboxyvinyl-carboxyphosphonate phosphorylmutase (phpI, K12909)

## Comment
the first step of two-step reaction (see R05165, R08868+R08869)
subsequently R08869
